Organism: Homo sapiens
Source: OmniPath curated transcription factor targets

Targets, with the resources that list them (39):
- ATG12 (autophagy related 12): KEGG
- ATM (ATM serine/threonine kinase): KEGG
- BCL2L11 (BCL2 like 11): KEGG
- BCL6 (BCL6 transcription repressor): KEGG
- BNIP3 (BCL2 interacting protein 3): KEGG
- CAT (catalase): KEGG
- CCNB3 (cyclin B3): KEGG
- CCND1 (cyclin D1): KEGG
- CCNG2 (cyclin G2): KEGG
- CDK1 (cyclin dependent kinase 1): KEGG
- CDKN1A (cyclin dependent kinase inhibitor 1A): KEGG
- CDKN1B (cyclin dependent kinase inhibitor 1B): KEGG
- CDKN2B (cyclin dependent kinase inhibitor 2B): KEGG
- CDKN2D (cyclin dependent kinase inhibitor 2D): KEGG
- DEPP1 (DEPP autophagy regulator 1): KEGG
- ETV6 (ETS variant transcription factor 6): KEGG
- FASLG (Fas ligand): KEGG
- G6PC1 (glucose-6-phosphatase catalytic subunit 1): KEGG
- GABARAP (GABA type A receptor-associated protein): KEGG
- GADD45G (growth arrest and DNA damage inducible gamma): KEGG
- GOPC (golgi associated PDZ and coiled-coil motif containing): KEGG
- HEXIM1 (HEXIM P-TEFb complex subunit 1): KEGG
- IDH1 (isocitrate dehydrogenase (NADP(+)) 1): CollecTRI, SIGNOR; PMID 25648147
- IL7R (interleukin 7 receptor): KEGG
- KLF2 (KLF transcription factor 2): KEGG
- PCK1 (phosphoenolpyruvate carboxykinase 1): KEGG
- PLK4 (polo like kinase 4): KEGG
- RAG1 (recombination activating 1): KEGG
- RBL2 (RB transcriptional corepressor like 2): KEGG
- S1PR1 (sphingosine-1-phosphate receptor 1): KEGG
- SLC12A9 (solute carrier family 12 member 9): KEGG
- SLC25A22 (solute carrier family 25 member 22): KEGG
- SLC33A1 (solute carrier family 33 member 1): KEGG
- SLC37A4 (solute carrier family 37 member 4): KEGG
- SMC3 (structural maintenance of chromosomes 3): KEGG
- SOD2 (superoxide dismutase 2): KEGG
- TNFSF10 (TNF superfamily member 10): KEGG
- TRIM29 (tripartite motif containing 29): KEGG
- TYMP (thymidine phosphorylase): KEGG

Transcription factor: FOXO6 (forkhead box O6)
